Participants:
- dopamine [dopaminium(1+)]: CHEBI:59905; formula C8H12NO2, charge 1; SMILES [NH3+]CCc1ccc(O)c(O)c1
- 3'-phosphoadenylyl sulfate [3'-phosphonato-5'-adenylyl sulfate(4−)]: CHEBI:58339; formula C10H11N5O13P2S, charge -4; SMILES Nc1ncnc2c1ncn2[C@@H]1O[C@H](COP(=O)([O-])OS(=O)(=O)[O-])[C@@H](OP(=O)([O-])[O-])[C@H]1O
- dopamine 4-O-sulfate [dopamine 4-O-sulfate zwitterion]: CHEBI:133529; formula C8H11NO5S, charge 0; SMILES [NH3+]CCc1ccc(OS(=O)(=O)[O-])c(O)c1
- adenosine 3',5'-bisphosphate [adenosine 3',5'-bismonophosphate(4−)]: CHEBI:58343; formula C10H11N5O10P2, charge -4; SMILES Nc1ncnc2c1ncn2[C@@H]1O[C@H](COP(=O)([O-])[O-])[C@@H](OP(=O)([O-])[O-])[C@H]1O
- H(+) [hydron]: CHEBI:15378; formula H, charge 1; SMILES [H+]
Reaction SMILES (left to right): [NH3+]CCC1=CC=C(O)C(O)=C1.NC1=NC=NC2=C1N=CN2[C@@H]1O[C@H](COP(=O)([O-])OS(=O)(=O)[O-])[C@@H](OP(=O)([O-])[O-])[C@H]1O>>[NH3+]CCC1=CC=C(OS(=O)(=O)[O-])C(O)=C1.NC1=NC=NC2=C1N=CN2[C@@H]1O[C@H](COP(=O)([O-])[O-])[C@@H](OP(=O)([O-])[O-])[C@H]1O.[H+]
Status: approved, chemically balanced.

Enzymes curated in Swiss-Prot (13 proteins, 7 organisms):
- Homo sapiens (Human): SULT1B1, Sulfotransferase 1B1 (O43704; physiological direction left-to-right; experimental; PMID:9443824); SULT1A3, Sulfotransferase 1A3 (P0DMM9; physiological direction left-to-right; experimental; PMID:14622112, PMID:15358107, PMID:29524394, PMID:8093002); SULT1A4, Sulfotransferase 1A4 (P0DMN0; physiological direction left-to-right; experimental; PMID:15358107, PMID:29524394); SULT1A1, Sulfotransferase 1A1 (P50225; physiological direction left-to-right; experimental; PMID:8093002)
- Mus musculus (Mouse): Sult1a1, Sulfotransferase 1A1 (P52840; physiological direction left-to-right; by similarity); Sult1b1, Sulfotransferase 1B1 (Q9QWG7; physiological direction left-to-right; experimental; PMID:9644246)
- Bos taurus (Bovine): SULT1A1, Sulfotransferase 1A1 (P50227; physiological direction left-to-right; by similarity); SULT1B1, Sulfotransferase 1B1 (Q3T0Y3; physiological direction left-to-right; by similarity)
- Canis lupus familiaris (Dog) (Canis familiaris): SULT1A1, Sulfotransferase 1A1 (Q29476; physiological direction left-to-right; by similarity)
- Gallus gallus (Chicken): SULT1B1, Sulfotransferase 1B1 (Q8JG30; physiological direction left-to-right; by similarity)
- Macaca fascicularis (Crab-eating macaque) (Cynomolgus monkey): SULT1A1, Sulfotransferase 1A1 (P52846; physiological direction left-to-right; by similarity)
- Rattus norvegicus (Rat): Sult1a1, Sulfotransferase 1A1 (P17988; physiological direction left-to-right; by similarity); Sult1b1, Sulfotransferase 1B1 (P52847; physiological direction left-to-right; by similarity)

Literature: PMID:9443824

These participants make up RHEA:67884: dopamine + 3'-phosphoadenylyl sulfate = dopamine 4-O-sulfate + adenosine 3',5'-bisphosphate + H(+)
